# UDP-N-acetyl-alpha-D-glucosamine:beta-D-Gal-(1->4)-beta-D-GlcNAc-(1->3)-beta-D-Gal-(1->4)-beta-D-GlcNAc-R 6-beta-N-acetylglucosaminyltransferase (configuration-inverting)
KEGG reaction R11879

Equation:
UDP-N-acetyl-alpha-D-glucosamine + beta-D-Gal-(1->4)-beta-D-GlcNAc-(1->3)-beta-D-Gal-(1->4)-beta-D-GlcNAc-R <=> UDP + beta-D-Gal-(1->4)-beta-D-GlcNAc-(1->3)-[beta-D-GlcNAc-(1->6)]-beta-D-Gal-(1->4)-beta-D-GlcNAc-R

Compounds:
UDP (C00015, C9H14N2O12P2)
UDP-N-acetyl-alpha-D-glucosamine (C00043, C17H27N3O17P2)
beta-D-Gal-(1->4)-beta-D-GlcNAc-(1->3)-beta-D-Gal-(1->4)-beta-D-GlcNAc-R (C21742, C28H47N2O21R)
beta-D-Gal-(1->4)-beta-D-GlcNAc-(1->3)-[beta-D-GlcNAc-(1->6)]-beta-D-Gal-(1->4)-beta-D-GlcNAc-R (C21743, C36H60N3O26R)

Substrate-product pairs:
beta-D-Gal-(1->4)-beta-D-GlcNAc-(1->3)-beta-D-Gal-(1->4)-beta-D-GlcNAc-R / beta-D-Gal-(1->4)-beta-D-GlcNAc-(1->3)-[beta-D-GlcNAc-(1->6)]-beta-D-Gal-(1->4)-beta-D-GlcNAc-R (RC00059)

Enzymes:
2.4.1.165 N-acetylneuraminylgalactosylglucosyl-glucoside beta-1,4-N-acetylgalactosaminyltransferase (EC 2.4.1.150)

Cross-references:
RHEA: 54823
